# Fatty Acid Oxidation (SMP0000781, PW000758)

Organism: Escherichia coli
Category: Metabolite Pathway / Metabolic

## Description
Fatty acid oxidation is also known as beta-oxidation. The fatty acid oxidation pathway converts fatty acids into acetyl-CoA under both anaerobic and aerobic conditions. Enzymes in this pathway can process short and long chain fatty acids, both starting the conversion of acyl-CoA to enoyl-CoA. The pathway continues in a cycle, each turn removing two carbon atoms from the input acyl-CoA to produce acetyl-CoA and NADH. Fatty acids are an important source of energy because they can be reduced due to their anhydrous properties. In addition, fatty acid oxidation yields more energy when compared to carbohydrates.

## Steps
1. Adenosine triphosphate + Coenzyme A + a 2,3,4- saturated fatty acid => Adenosine monophosphate + a 2,3,4-saturated fatty acyl CoA + Pyrophosphate; catalyst: Short-chain-fatty-acid--CoA ligase (fadK), Long-chain-fatty-acid--CoA ligase (fadD); EC 6.2.1.3; in Cytoplasm
2. an oxidized electron-transfer flavoprotein + a 2,3,4-saturated fatty acyl CoA + Hydrogen Ion => a trans-2-enoyl-CoA + Reduced electron-transfer flavoprotein
3. a trans-2-enoyl-CoA => Water + (3S)-3-hydroxyacyl-CoA; catalyst: 2,3-dehydroadipyl-CoA hydratase (paaF); EC 4.2.1.17
4. (3S)-3-hydroxyacyl-CoA + NAD => NADH + Hydrogen Ion + a 3-oxoacyl-CoA; catalyst: 2,3-dehydroadipyl-CoA hydratase (paaF); EC 4.2.1.17
5. Coenzyme A + a 3-oxoacyl-CoA => a 2,3,4-saturated fatty acyl CoA + Acetyl-CoA; catalyst: acetyl-CoA C-acyltransferase (fadA, fadI); EC 2.3.1.16
6. (3S)-3-hydroxyacyl-CoA => a trans-2-enoyl-CoA; catalyst: Fatty acid oxidation complex subunit alpha (fadB), FadJ component of anaerobic fatty acid oxidation complex (fadJ); EC 4.2.1.17; in Cytoplasm

## Proteins
Long-chain-fatty-acid--CoA ligase (fadD, P69451); Fatty acid oxidation complex subunit alpha (fadB, B7L9A7); 3-ketoacyl-CoA thiolase_ (fadI, P76503); 2,3-dehydroadipyl-CoA hydratase (paaF, P76082); Fatty acid oxidation complex subunit alpha_ (fadJ, P77399); 3-ketoacyl-CoA thiolase (fadA, P21151); Short-chain-fatty-acid--CoA ligase (fadK, P38135)

## Metabolites
(3S)-3-hydroxyacyl-CoA; Acetyl-CoA; Adenosine monophosphate; Adenosine triphosphate; Coenzyme A; Hydrogen Ion; NAD; NADH; Pyrophosphate; Reduced electron-transfer flavoprotein; Water; a 2,3,4- saturated fatty acid; a 2,3,4-saturated fatty acyl CoA; a 3-oxoacyl-CoA; a trans-2-enoyl-CoA; an oxidized electron-transfer flavoprotein

## References
PMID 12535077, PMID 6271734, PMID 15213221, PMID 24169950, PMID 1460045, PMID 8107670, PMID 9097040, PMID 9097039, PMID 9278503, PMID 16738553, PMID 9748275, PMID 9205837, PMID 2191949, PMID 2204034, PMID 1699931, PMID 19165319